EC 2.5.1.58: protein farnesyltransferase (BRENDA) (part 7 of 11)
Reaction: farnesyl diphosphate + protein-cysteine = S-farnesyl protein + diphosphate

Subramanian, T.; Liu, S.; Troutman, J.M.; Andres, D.A.; Spielmann, H.P. Protein farnesyltransferase-catalyzed isoprenoid transfer to peptide depends on lipid size and shape, not hydrophobicity (2008), ChemBioChem, 9, 2872-2882.
Organisms: Rattus norvegicus
Substrates and products: (2E,6E)-3,7-dimethyl-8-(2,3,5,6-tetrafluorophenoxy)-3,7-dimethylocta-2,6-dien-1-yl trihydrogen diphosphate + dansyl-GCVLS -> dansyl-G-(S-(2E,6E)-8-(2,3,5,6-tetrafluorophenoxy)-3,7-dimethylocta-2,6-dien-1-yl)CVLS + diphosphate; (2E,6E)-3,7-dimethyl-8-(phenylamino)octa-2,6-dien-1-yl diphosphate + dansyl-GCVLS -> dansyl-G-(S-(2E,6E)-3,7-dimethyl-8-(phenylamino)octa-2,6-dien-1-yl)CVLS + diphosphate; (2E,6E)-3,7-dimethyl-8-(phenylsulfanyl)octa-2,6-dien-1-yl trihydrogen diphosphate + dansyl-GCVLS -> dansyl-G-(S-(2E,6E)-3,7-dimethyl-8-(phenylsulfanyl)octa-2,6-dien-1-yl)CVLS + diphosphate; (2E,6E)-3,7-dimethyl-8-phenoxyocta-2,6-dien-1-yl trihydrogen diphosphate + dansyl-GCVLS -> dansyl-G-(S-(2E,6E)-3,7-dimethyl-8-phenoxyocta-2,6-dien-1-yl)CVLS + diphosphate; (2E,6E)-3,7-dimethyl-8-[(2-methylphenyl)amino]octa-2,6-dien-1-yl trihydrogen diphosphate + dansyl-GCVLS -> dansyl-G-(S-(2E,6E)-3,7-dimethyl-8-[(2-methylphenyl)amino]octa-2,6-dien-1-yl)CVLS + diphosphate; (2E,6E)-3,7-dimethyl-8-[(3,4,5-trimethoxybenzyl)oxy]octa-2,6-dien-1-yl trihydrogen diphosphate + dansyl-GCVLS -> dansyl-G-(S-(2E,6E)-3,7-dimethyl-8-[(3,4,5-trimethoxybenzyl)oxy]octa-2,6-dien-1-yl)CVLS + diphosphate; (2E,6E)-3,7-dimethyl-8-[(3-methylphenyl)amino]octa-2,6-dien-1-yl trihydrogen diphosphate + dansyl-GCVLS -> dansyl-G-(S-(2E,6E)-3,7-dimethyl-8-[(3-methylphenyl)amino]octa-2,6-dien-1-yl)CVLS + diphosphate; (2E,6E)-3,7-dimethyl-8-[(4-methylphenyl)amino]octa-2,6-dien-1-yl trihydrogen diphosphate + dansyl-GCVLS -> dansyl-G-(S-(2E,6E)-3,7-dimethyl-8-[(4-methylphenyl)amino]octa-2,6-dien-1-yl)CVLS + diphosphate; (2E,6E)-3,7-dimethyl-8-[(4-nitrophenyl)amino]octa-2,6-dien-1-yl trihydrogen diphosphate + dansyl-GCVLS -> dansyl-G-(S-(2E,6E)-3,7-dimethyl-8-[(4-nitrophenyl)amino]octa-2,6-dien-1-y)CVLS + diphosphate; (2E,6E)-3,7-dimethyl-8-[3-(1-methylethyl)phenoxy]octa-2,6-dien-1-yl trihydrogen diphosphate + dansyl-GCVLS -> dansyl-G-(S-(2E,6E)-3,7-dimethyl-8-[3-(1-methylethyl)phenoxy]octa-2,6-dien-1-yl)CVLS + diphosphate; (2E,6E)-3,7-dimethyl-8-[3-(trifluoromethoxy)phenoxy]octa-2,6-dien-1-yl trihydrogen diphosphate + dansyl-GCVLS -> dansyl-G-(S-(2E,6E)-3,7-dimethyl-8-[3-(trifluoromethoxy)phenoxy]octa-2,6-dien-1-yl)CVLS + diphosphate; (2E,6E)-3,7-dimethyl-8-[3-(trifluoromethyl)phenoxy]octa-2,6-dien-1-yl trihydrogen diphosphate + dansyl-GCVLS -> dansyl-G-(S-(2E,6E)-3,7-dimethyl-8-[3-(trifluoromethyl)phenoxy]octa-2,6-dien-1-yl)CVLS + diphosphate; (2E,6E)-3,7-dimethyl-8-[4-(1-methylethyl)phenoxy]octa-2,6-dien-1-yl trihydrogen diphosphate + dansyl-GCVLS -> dansyl-G-(S-(2E,6E)-3,7-dimethyl-8-[4-(1-methylethyl)phenoxy]octa-2,6-dien-1-yl)CVLS + diphosphate; (2E,6E)-3,7-dimethyl-8-[4-(trifluoromethoxy)phenoxy]octa-2,6-dien-1-yl trihydrogen diphosphate + dansyl-GCVLS -> dansyl-G-(S-(2E,6E)-3,7-dimethyl-8-[4-(trifluoromethoxy)phenoxy]octa-2,6-dien-1-yl)CVLS + diphosphate; (2E,6E)-3,7-dimethyl-8-[[2-(trifluoromethyl)phenyl]amino]octa-2,6-dien-1-yl trihydrogen diphosphate + dansyl-GCVLS -> dansyl-G-(S-(2E,6E)-3,7-dimethyl-8-[[2-(trifluoromethyl)phenyl]amino]octa-2,6-dien-1-yl)CVLS + diphosphate; (2E,6E)-3,7-dimethyl-8-[[3-(trifluoromethoxy)phenyl]amino]octa-2,6-dien-1-yl trihydrogen diphosphate + dansyl-GCVLS -> dansyl-G-(S-(2E,6E)-3,7-dimethyl-8-[[3-(trifluoromethoxy)phenyl]amino]octa-2,6-dien-1-yl)CVLS + diphosphate; (2E,6E)-3,7-dimethyl-8-[[4-(trifluoromethoxy)phenyl]amino]octa-2,6-dien-1-yl trihydrogen diphosphate + dansyl-GCVLS -> dansyl-G-(S-(2E,6E)-3,7-dimethyl-8-[[4-(trifluoromethoxy)phenyl]amino]octa-2,6-dien-1-yl)CVLS + diphosphate; (2E,6E)-3,7-dimethyl-9-phenylnona-2,6-dien-1-yl trihydrogen diphosphate + dansyl-GCVLS -> dansyl-G-(S-(2E,6E)-3,7-dimethyl-9-phenylnona-2,6-dien-1-yl)CVLS + diphosphate; (2E,6E)-8-(2,3-difluorophenoxy)-3,7-dimethylocta-2,6-dien-1-yl trihydrogen diphosphate + dansyl-GCVLS -> dansyl-G-(S-(2E,6E)-8-(2,3-difluorophenoxy)-3,7-dimethylocta-2,6-dien-1-yl)CVLS + diphosphate; (2E,6E)-8-(2,6-difluorophenoxy)-3,7-dimethylocta-2,6-dien-1-yl trihydrogen diphosphate + dansyl-GCVLS -> dansyl-G-(S-(2E,6E)-8-(2,6-difluorophenoxy)-3,7-dimethylocta-2,6-dien-1-yl)CVLS + diphosphate
Substrates and products: (2E,6E)-8-(2-bromophenoxy)-3,7-dimethylocta-2,6-dien-1-yl trihydrogen diphosphate + dansyl-GCVLS -> dansyl-G-(S-(2E,6E)-8-(2-bromophenoxy)-3,7-dimethylocta-2,6-dien-1-yl)CVLS + diphosphate; (2E,6E)-8-(2-ethylphenoxy)-3,7-dimethylocta-2,6-dien-1-yl trihydrogen diphosphate + dansyl-GCVLS -> dansyl-G-(S-(2E,6E)-8-(2-ethylphenoxy)-3,7-dimethylocta-2,6-dien-1-yl)CVLS + diphosphate; (2E,6E)-8-(2-fluorophenoxy)-3,7-dimethylocta-2,6-dien-1-yl trihydrogen diphosphate + dansyl-GCVLS -> dansyl-G-(S-(2E,6E)-8-(2-fluorophenoxy)-3,7-dimethylocta-2,6-dien-1-yll)CVLS + diphosphate; (2E,6E)-8-(2-iodophenoxy)-3,7-dimethylocta-2,6-dien-1-yl trihydrogen diphosphate + dansyl-GCVLS -> dansyl-G-(S-(2E,6E)-8-(2-iodophenoxy)-3,7-dimethylocta-2,6-dien-1-yl)CVLS + diphosphate; (2E,6E)-8-(3,4-dichlorophenoxy)-3,7-dimethylocta-2,6-dien-1-yl trihydrogen diphosphate + dansyl-GCVLS -> dansyl-G-(S-(2E,6E)-8-(3,4-dichlorophenoxy)-3,7-dimethylocta-2,6-dien-1-yl)CVLS + diphosphate; (2E,6E)-8-(3,4-difluorophenoxy)-3,7-dimethylocta-2,6-dien-1-yl trihydrogen diphosphate + dansyl-GCVLS -> dansyl-G-(S-(2E,6E)-8-(3,4-difluorophenoxy)-3,7-dimethylocta-2,6-dien-1-yl)CVLS + diphosphate; (2E,6E)-8-(3,5-dichlorophenoxy)-3,7-dimethylocta-2,6-dien-1-yl trihydrogen diphosphate + dansyl-GCVLS -> dansyl-G-(S-(2E,6E)-8-(3,5-dichlorophenoxy)-3,7-dimethylocta-2,6-dien-1-yl)CVLS + diphosphate; (2E,6E)-8-(3,5-difluorophenoxy)-3,7-dimethylocta-2,6-dien-1-yl trihydrogen diphosphate + dansyl-GCVLS -> dansyl-G-(S-(2E,6E)-8-(3,5-difluorophenoxy)-3,7-dimethylocta-2,6-dien-1-yl)CVLS + diphosphate; (2E,6E)-8-(3-bromophenoxy)-3,7-dimethylocta-2,6-dien-1-yl trihydrogen diphosphate + dansyl-GCVLS -> dansyl-G-(S-(2E,6E)-8-(3-bromophenoxy)-3,7-dimethylocta-2,6-dien-1-yl)CVLS + diphosphate; (2E,6E)-8-(3-cyanophenoxy)-3,7-dimethylocta-2,6-dien-1-yl trihydrogen diphosphate + dansyl-GCVLS -> dansyl-G-(S-(2E,6E)-8-(3-cyanophenoxy)-3,7-dimethylocta-2,6-dien-1-yl)CVLS + diphosphate; (2E,6E)-8-(3-ethylphenoxy)-3,7-dimethylocta-2,6-dien-1-yl trihydrogen diphosphate + dansyl-GCVLS -> dansyl-G-(S-(2E,6E)-8-(3-ethylphenoxy)-3,7-dimethylocta-2,6-dien-1-yl)CVLS + diphosphate; (2E,6E)-8-(3-fluorophenoxy)-3,7-dimethylocta-2,6-dien-1-yl trihydrogen diphosphate + dansyl-GCVLS -> dansyl-G-(S-(2E,6E)-8-(3-fluorophenoxy)-3,7-dimethylocta-2,6-dien-1-yll)CVLS + diphosphate; (2E,6E)-8-(3-iodophenoxy)-3,7-dimethylocta-2,6-dien-1-yl trihydrogen diphosphate + dansyl-GCVLS -> dansyl-G-(S-(2E,6E)-8-(3-iodophenoxy)-3,7-dimethylocta-2,6-dien-1-yl)CVLS + diphosphate; (2E,6E)-8-(4-benzylphenoxy)-3,7-dimethylocta-2,6-dien-1-yl trihydrogen diphosphate + dansyl-GCVLS -> dansyl-G-(S-(2E,6E)-8-(4-benzylphenoxy)-3,7-dimethylocta-2,6-dien-1-yl)CVLS + diphosphate; (2E,6E)-8-(4-bromophenoxy)-3,7-dimethylocta-2,6-dien-1-yl trihydrogen diphosphate + dansyl-GCVLS -> dansyl-G-(S-(2E,6E)-8-(4-bromophenoxy)-3,7-dimethylocta-2,6-dien-1-yl)CVLS + diphosphate; (2E,6E)-8-(4-cyanophenoxy)-3,7-dimethylocta-2,6-dien-1-yl trihydrogen diphosphate + dansyl-GCVLS -> dansyl-G-(S-(2E,6E)-8-(4-cyanophenoxy)-3,7-dimethylocta-2,6-dien-1-yl)CVLS + diphosphate; (2E,6E)-8-(4-ethylphenoxy)-3,7-dimethylocta-2,6-dien-1-yl trihydrogen diphosphate + dansyl-GCVLS -> dansyl-G-(S-(2E,6E)-8-(4-ethylphenoxy)-3,7-dimethylocta-2,6-dien-1-yl)CVLS + diphosphate; (2E,6E)-8-(4-fluorophenoxy)-3,7-dimethylocta-2,6-dien-1-yl trihydrogen diphosphate + dansyl-GCVLS -> dansyl-G-(S-(2E,6E)-8-(4-fluorophenoxy)-3,7-dimethylocta-2,6-dien-1-yll)CVLS + diphosphate; (2E,6E)-8-(4-iodophenoxy)-3,7-dimethylocta-2,6-dien-1-yl trihydrogen diphosphate + dansyl-GCVLS -> dansyl-G-(S-(2E,6E)-8-(4-iodophenoxy)-3,7-dimethylocta-2,6-dien-1-yl)CVLS + diphosphate; (2E,6E)-8-(4-nitrophenoxy)-3,7-dimethylocta-2,6-dien-1-yl trihydrogen diphosphate + dansyl-GCVLS -> dansyl-G-(S-(2E,6E)-8-(4-nitrophenoxy)-3,7-dimethylocta-2,6-dien-1-yl)CVLS + diphosphate; (2E,6E)-8-(benzyloxy)-3,7-dimethylocta-2,6-dien-1-yl trihydrogen diphosphate + dansyl-GCVLS -> dansyl-G-(S-(2E,6E)-8-(benzyloxy)-3,7-dimethylocta-2,6-dien-1-yl)CVLS + diphosphate
Substrates and products: (2E,6E)-8-(isoxazol-3-ylamino)-3,7-dimethylocta-2,6-dien-1-yl trihydrogen diphosphate + dansyl-GCVLS -> dansyl-G-(S-(2E,6E)-8-(isoxazol-3-ylamino)-3,7-dimethylocta-2,6-dien-1-yl)CVLS + diphosphate; (2E,6E)-8-[(2-ethylphenyl)amino]-3,7-dimethylocta-2,6-dien-1-yl trihydrogen diphosphate + dansyl-GCVLS -> dansyl-G-(S-(2E,6E)-8-[(2-ethylphenyl)amino]-3,7-dimethylocta-2,6-dien-1-yl)CVLS + diphosphate; (2E,6E)-8-[(2-fluorophenyl)amino]-3,7-dimethylocta-2,6-dien-1-yl diphosphate + dansyl-GCVLS -> dansyl-G-(S-(2E,6E)-8-[(2-fluorophenyl)amino]-3,7-dimethylocta-2,6-dien-1-yl)CVLS + diphosphate; (2E,6E)-8-[(2-methoxyphenyl)amino]-3,7-dimethylocta-2,6-dien-1-yl trihydrogen diphosphate + dansyl-GCVLS -> dansyl-G-(S-(2E,6E)-8-[(2-methoxyphenyl)amino]-3,7-dimethylocta-2,6-dien-1-yl)CVLS + diphosphate; (2E,6E)-8-[(3-bromophenyl)amino]-3,7-dimethylocta-2,6-dien-1-yl trihydrogen diphosphate + dansyl-GCVLS -> dansyl-G-(S-(2E,6E)-8-[(3-bromophenyl)amino]-3,7-dimethylocta-2,6-dien-1-yl)CVLS + diphosphate; (2E,6E)-8-[(3-cyanophenyl)amino]-3,7-dimethylocta-2,6-dien-1-yl trihydrogen diphosphate + dansyl-GCVLS -> dansyl-G-(S-(2E,6E)-8-[(3-cyanophenyl)amino]-3,7-dimethylocta-2,6-dien-1-yl)CVLS + diphosphate; (2E,6E)-8-[(3-ethylphenyl)amino]-3,7-dimethylocta-2,6-dien-1-yl trihydrogen diphosphate + dansyl-GCVLS -> dansyl-G-(S-(2E,6E)-8-[(3-ethylphenyl)amino]-3,7-dimethylocta-2,6-dien-1-yl)CVLS + diphosphate; (2E,6E)-8-[(3-fluorophenyl)amino]-3,7-dimethylocta-2,6-dien-1-yl diphosphate + dansyl-GCVLS -> dansyl-G-(S-(2E,6E)-8-[(3-fluorophenyl)amino]-3,7-dimethylocta-2,6-dien-1-yl)CVLS + diphosphate; (2E,6E)-8-[(3-iodophenyl)amino]-3,7-dimethylocta-2,6-dien-1-yl trihydrogen diphosphate + dansyl-GCVLS -> dansyl-G-(S-(2E,6E)-8-[(3-iodophenyl)amino]-3,7-dimethylocta-2,6-dien-1-yl)CVLS + diphosphate; (2E,6E)-8-[(3-methoxyphenyl)amino]-3,7-dimethylocta-2,6-dien-1-yl trihydrogen diphosphate + dansyl-GCVLS -> dansyl-G-(S-(2E,6E)-8-[(3-methoxyphenyl)amino]-3,7-dimethylocta-2,6-dien-1-yl)CVLS + diphosphate; (2E,6E)-8-[(4-bromophenyl)amino]-3,7-dimethylocta-2,6-dien-1-yl trihydrogen diphosphate + dansyl-GCVLS -> dansyl-G-(S-(2E,6E)-8-[(4-bromophenyl)amino]-3,7-dimethylocta-2,6-dien-1-yl)CVLS + diphosphate; (2E,6E)-8-[(4-cyanophenyl)amino]-3,7-dimethylocta-2,6-dien-1-yl trihydrogen diphosphate + dansyl-GCVLS -> dansyl-G-(S-(2E,6E)-8-[(4-cyanophenyl)amino]-3,7-dimethylocta-2,6-dien-1-yl)CVLS + diphosphate; (2E,6E)-8-[(4-fluorophenyl)amino]-3,7-dimethylocta-2,6-dien-1-yl trihydrogen diphosphate + dansyl-GCVLS -> dansyl-G-(S-(2E,6E)-8-[(4-fluorophenyl)amino]-3,7-dimethylocta-2,6-dien-1-yl)CVLS + diphosphate; (2E,6E)-8-[(4-iodophenyl)amino]-3,7-dimethylocta-2,6-dien-1-yl trihydrogen diphosphate + dansyl-GCVLS -> dansyl-G-(S-(2E,6E)-8-[(4-iodophenyl)amino]-3,7-dimethylocta-2,6-dien-1-yl)CVLS + diphosphate; (2E,6E)-8-[(4-methoxyphenyl)amino]-3,7-dimethylocta-2,6-dien-1-yl trihydrogen diphosphate + dansyl-GCVLS -> dansyl-G-(S-(2E,6E)-8-[(4-methoxyphenyl)amino]-3,7-dimethylocta-2,6-dien-1-yl)CVLS + diphosphate; (2E,6E)-8-[3-(hydroxymethyl)phenoxy]-3,7-dimethylocta-2,6-dien-1-yl trihydrogen diphosphate + dansyl-GCVLS -> dansyl-G-(S-(2E,6E)-8-[3-(hydroxymethyl)phenoxy]-3,7-dimethylocta-2,6-dien-1-yl)CVLS + diphosphate; (2E,6E)-8-[4-(hydroxymethyl)phenoxy]-3,7-dimethylocta-2,6-dien-1-yl trihydrogen diphosphate + dansyl-GCVLS -> dansyl-G-(S-(2E,6E)-8-[4-(hydroxymethyl)phenoxy]-3,7-dimethylocta-2,6-dien-1-yl)CVLS + diphosphate; (2E,6E)-farnesyl diphosphate + dansyl-GCVLS -> dansyl-G-(S-(2E,6E)-farnesyl)CVLS + diphosphate; geranyl diphosphate + dansyl-GCVLS -> dansyl-G-(S-geranyl)CVLS + diphosphate
KM: 0.0001 mM for (2E,6E)-8-(3-fluorophenoxy)-3,7-dimethylocta-2,6-dien-1-yl trihydrogen diphosphate (apparent Michaelis-Menten constant for peptide); 0.00017 mM for (2E,6E)-3,7-dimethyl-8-[(3-methylphenyl)amino]octa-2,6-dien-1-yl trihydrogen diphosphate (apparent Michaelis-Menten constant for peptide); 0.00026 mM for (2E,6E)-8-[(4-fluorophenyl)amino]-3,7-dimethylocta-2,6-dien-1-yl trihydrogen diphosphate (apparent Michaelis-Menten constant for peptide); 0.0003 mM for (2E,6E)-3,7-dimethyl-8-[3-(trifluoromethoxy)phenoxy]octa-2,6-dien-1-yl trihydrogen diphosphate (apparent Michaelis-Menten constant for peptide); 0.00034 mM for (2E,6E)-8-[(3-fluorophenyl)amino]-3,7-dimethylocta-2,6-dien-1-yl diphosphate (apparent Michaelis-Menten constant for peptide); 0.0004 mM for (2E,6E)-8-(3-iodophenoxy)-3,7-dimethylocta-2,6-dien-1-yl trihydrogen diphosphate (apparent Michaelis-Menten constant for peptide); 0.0004 mM for (2E,6E)-3,7-dimethyl-8-(phenylamino)octa-2,6-dien-1-yl diphosphate (apparent Michaelis-Menten constant for peptide, determined by continuous fluorescence assay); 0.00042 mM for (2E,6E)-8-(3-cyanophenoxy)-3,7-dimethylocta-2,6-dien-1-yl trihydrogen diphosphate (apparent Michaelis-Menten constant for peptide); 0.0005 mM for (2E,6E)-8-(3,5-difluorophenoxy)-3,7-dimethylocta-2,6-dien-1-yl trihydrogen diphosphate (apparent Michaelis-Menten constant for peptide); 0.0005 mM for (2E,6E)-3,7-dimethyl-8-(phenylamino)octa-2,6-dien-1-yl diphosphate (apparent Michaelis-Menten constant for peptide, determined by RP-HPLC product analysis); 0.0007 mM for (2E,6E)-8-(3,4-difluorophenoxy)-3,7-dimethylocta-2,6-dien-1-yl trihydrogen diphosphate (apparent Michaelis-Menten constant for peptide); 0.0008 mM for (2E,6E)-farnesyl diphosphate (apparent Michaelis-Menten constant for peptide); 0.0009 mM for (2E,6E)-8-[(2-fluorophenyl)amino]-3,7-dimethylocta-2,6-dien-1-yl diphosphate (apparent Michaelis-Menten constant for peptide); 0.0009 mM for (2E,6E)-8-[(2-methoxyphenyl)amino]-3,7-dimethylocta-2,6-dien-1-yl trihydrogen diphosphate (apparent Michaelis-Menten constant for peptide); 0.0009 mM for (2E,6E)-8-[(3-iodophenyl)amino]-3,7-dimethylocta-2,6-dien-1-yl trihydrogen diphosphate (apparent Michaelis-Menten constant for peptide); 0.001 mM for (2E,6E)-8-(benzyloxy)-3,7-dimethylocta-2,6-dien-1-yl trihydrogen diphosphate (apparent Michaelis-Menten constant for peptide); 0.001 mM for (2E,6E)-8-[(3-bromophenyl)amino]-3,7-dimethylocta-2,6-dien-1-yl trihydrogen diphosphate (apparent Michaelis-Menten constant for peptide); 0.001 mM for (2E,6E)-8-[(3-cyanophenyl)amino]-3,7-dimethylocta-2,6-dien-1-yl trihydrogen diphosphate (apparent Michaelis-Menten constant for peptide); 0.0011 mM for (2E,6E)-3,7-dimethyl-8-[3-(trifluoromethyl)phenoxy]octa-2,6-dien-1-yl trihydrogen diphosphate (apparent Michaelis-Menten constant for peptide); 0.0013 mM for (2E,6E)-3,7-dimethyl-8-[4-(trifluoromethoxy)phenoxy]octa-2,6-dien-1-yl trihydrogen diphosphate (apparent Michaelis-Menten constant for peptide); 0.0013 mM for (2E,6E)-8-(2,3-difluorophenoxy)-3,7-dimethylocta-2,6-dien-1-yl trihydrogen diphosphate (apparent Michaelis-Menten constant for peptide); 0.0013 mM for (2E,6E)-8-(2-fluorophenoxy)-3,7-dimethylocta-2,6-dien-1-yl trihydrogen diphosphate (apparent Michaelis-Menten constant for peptide); 0.0013 mM for (2E,6E)-8-(3,5-dichlorophenoxy)-3,7-dimethylocta-2,6-dien-1-yl trihydrogen diphosphate (apparent Michaelis-Menten constant for peptide); 0.0013 mM for (2E,6E)-8-(isoxazol-3-ylamino)-3,7-dimethylocta-2,6-dien-1-yl trihydrogen diphosphate (apparent Michaelis-Menten constant for peptide); 0.0014 mM for (2E,6E)-8-[(4-iodophenyl)amino]-3,7-dimethylocta-2,6-dien-1-yl trihydrogen diphosphate (apparent Michaelis-Menten constant for peptide); 0.0017 mM for (2E,6E)-8-[(4-bromophenyl)amino]-3,7-dimethylocta-2,6-dien-1-yl trihydrogen diphosphate (apparent Michaelis-Menten constant for peptide); 0.0019 mM for (2E,6E)-3,7-dimethyl-8-[3-(1-methylethyl)phenoxy]octa-2,6-dien-1-yl trihydrogen diphosphate (apparent Michaelis-Menten constant for peptide)
KM: 0.002 mM for (2E,6E)-3,7-dimethyl-8-(phenylsulfanyl)octa-2,6-dien-1-yl trihydrogen diphosphate (apparent Michaelis-Menten constant for peptide); 0.002 mM for (2E,6E)-3,7-dimethyl-8-phenoxyocta-2,6-dien-1-yl trihydrogen diphosphate (apparent Michaelis-Menten constant for peptide); 0.0021 mM for (2E,6E)-8-(3,4-dichlorophenoxy)-3,7-dimethylocta-2,6-dien-1-yl trihydrogen diphosphate (apparent Michaelis-Menten constant for peptide); 0.0021 mM for (2E,6E)-8-(3-ethylphenoxy)-3,7-dimethylocta-2,6-dien-1-yl trihydrogen diphosphate (apparent Michaelis-Menten constant for peptide); 0.0023 mM for (2E,6E)-8-(4-benzylphenoxy)-3,7-dimethylocta-2,6-dien-1-yl trihydrogen diphosphate (apparent Michaelis-Menten constant for peptide); 0.0023 mM for (2E,6E)-8-(4-iodophenoxy)-3,7-dimethylocta-2,6-dien-1-yl trihydrogen diphosphate (apparent Michaelis-Menten constant for peptide); 0.0023 mM for (2E,6E)-3,7-dimethyl-8-[[3-(trifluoromethoxy)phenyl]amino]octa-2,6-dien-1-yl trihydrogen diphosphate (apparent Michaelis-Menten constant for peptide); 0.0025 mM for (2E,6E)-8-(2-ethylphenoxy)-3,7-dimethylocta-2,6-dien-1-yl trihydrogen diphosphate (apparent Michaelis-Menten constant for peptide); 0.0031 mM for (2E,6E)-8-(2-bromophenoxy)-3,7-dimethylocta-2,6-dien-1-yl trihydrogen diphosphate (apparent Michaelis-Menten constant for peptide); 0.0031 mM for (2E,6E)-3,7-dimethyl-8-[[4-(trifluoromethoxy)phenyl]amino]octa-2,6-dien-1-yl trihydrogen diphosphate (apparent Michaelis-Menten constant for peptide); 0.0032 mM for (2E,6E)-8-(2-iodophenoxy)-3,7-dimethylocta-2,6-dien-1-yl trihydrogen diphosphate (apparent Michaelis-Menten constant for peptide); 0.0038 mM for (2E,6E)-3,7-dimethyl-9-phenylnona-2,6-dien-1-yl trihydrogen diphosphate (apparent Michaelis-Menten constant for peptide); 0.0038 mM for (2E,6E)-8-[(3-ethylphenyl)amino]-3,7-dimethylocta-2,6-dien-1-yl trihydrogen diphosphate (apparent Michaelis-Menten constant for peptide); 0.004 mM for (2E,6E)-3,7-dimethyl-8-[(2-methylphenyl)amino]octa-2,6-dien-1-yl trihydrogen diphosphate (apparent Michaelis-Menten constant for peptide); 0.004 mM for (2E,6E)-3,7-dimethyl-8-[(4-methylphenyl)amino]octa-2,6-dien-1-yl trihydrogen diphosphate (apparent Michaelis-Menten constant for peptide); 0.004 mM for (2E,6E)-8-[3-(hydroxymethyl)phenoxy]-3,7-dimethylocta-2,6-dien-1-yl trihydrogen diphosphate (apparent Michaelis-Menten constant for peptide); 0.0043 mM for (2E,6E)-8-[(3-methoxyphenyl)amino]-3,7-dimethylocta-2,6-dien-1-yl trihydrogen diphosphate (apparent Michaelis-Menten constant for peptide); 0.0044 mM for (2E,6E)-8-(4-ethylphenoxy)-3,7-dimethylocta-2,6-dien-1-yl trihydrogen diphosphate (apparent Michaelis-Menten constant for peptide); 0.0045 mM for (2E,6E)-8-(4-fluorophenoxy)-3,7-dimethylocta-2,6-dien-1-yl trihydrogen diphosphate (apparent Michaelis-Menten constant for peptide); 0.0063 mM for (2E,6E)-8-(4-nitrophenoxy)-3,7-dimethylocta-2,6-dien-1-yl trihydrogen diphosphate (apparent Michaelis-Menten constant for peptide); 0.007 mM for (2E,6E)-8-[(2-ethylphenyl)amino]-3,7-dimethylocta-2,6-dien-1-yl trihydrogen diphosphate (apparent Michaelis-Menten constant for peptide); 0.008 mM for (2E,6E)-8-[4-(hydroxymethyl)phenoxy]-3,7-dimethylocta-2,6-dien-1-yl trihydrogen diphosphate (apparent Michaelis-Menten constant for peptide); 0.01 mM for (2E,6E)-3,7-dimethyl-8-[[2-(trifluoromethyl)phenyl]amino]octa-2,6-dien-1-yl trihydrogen diphosphate (value above, apparent Michaelis-Menten constant for peptide); 0.0102 mM for (2E,6E)-8-[(4-cyanophenyl)amino]-3,7-dimethylocta-2,6-dien-1-yl trihydrogen diphosphate (apparent Michaelis-Menten constant for peptide); 0.015 mM for (2E,6E)-3,7-dimethyl-8-[(4-nitrophenyl)amino]octa-2,6-dien-1-yl trihydrogen diphosphate (apparent Michaelis-Menten constant for peptide); 0.0165 mM for (2E,6E)-8-(2,6-difluorophenoxy)-3,7-dimethylocta-2,6-dien-1-yl trihydrogen diphosphate (apparent Michaelis-Menten constant for peptide); 0.0187 mM for (2E,6E)-8-(4-bromophenoxy)-3,7-dimethylocta-2,6-dien-1-yl trihydrogen diphosphate (apparent Michaelis-Menten constant for peptide)
KM: 0.0214 mM for (2E,6E)-3,7-dimethyl-8-[4-(1-methylethyl)phenoxy]octa-2,6-dien-1-yl trihydrogen diphosphate (apparent Michaelis-Menten constant for peptide); 0.027 mM for geranyl diphosphate (apparent Michaelis-Menten constant for peptide); 0.03 mM for (2E,6E)-8-[(4-methoxyphenyl)amino]-3,7-dimethylocta-2,6-dien-1-yl trihydrogen diphosphate (apparent Michaelis-Menten constant for peptide); 0.033 mM for (2E,6E)-8-(4-cyanophenoxy)-3,7-dimethylocta-2,6-dien-1-yl trihydrogen diphosphate (apparent Michaelis-Menten constant for peptide); 0.0512 mM for (2E,6E)-3,7-dimethyl-8-(2,3,5,6-tetrafluorophenoxy)-3,7-dimethylocta-2,6-dien-1-yl trihydrogen diphosphate (apparent Michaelis-Menten constant for peptide); 0.07 mM for (2E,6E)-8-(3-bromophenoxy)-3,7-dimethylocta-2,6-dien-1-yl trihydrogen diphosphate (apparent Michaelis-Menten constant for peptide)
kcat: 0.004 s-1 for geranyl diphosphate (apparent turnover number); 0.004 s-1 for (2E,6E)-8-(3-fluorophenoxy)-3,7-dimethylocta-2,6-dien-1-yl trihydrogen diphosphate (apparent turnover number); 0.01 s-1 for (2E,6E)-3,7-dimethyl-8-(phenylamino)octa-2,6-dien-1-yl diphosphate (apparent turnover number, measured by continuous fluorescence assay); 0.03 s-1 for (2E,6E)-3,7-dimethyl-8-[3-(trifluoromethoxy)phenoxy]octa-2,6-dien-1-yl trihydrogen diphosphate (apparent turnover number); 0.04 s-1 for (2E,6E)-8-(3-cyanophenoxy)-3,7-dimethylocta-2,6-dien-1-yl trihydrogen diphosphate (apparent turnover number); 0.04 s-1 for (2E,6E)-8-(isoxazol-3-ylamino)-3,7-dimethylocta-2,6-dien-1-yl trihydrogen diphosphate (apparent turnover number); 0.06 s-1 for (2E,6E)-8-(3-bromophenoxy)-3,7-dimethylocta-2,6-dien-1-yl trihydrogen diphosphate (apparent turnover number); 0.069 s-1 for (2E,6E)-3,7-dimethyl-8-[(3-methylphenyl)amino]octa-2,6-dien-1-yl trihydrogen diphosphate (apparent turnover number); 0.07 s-1 for (2E,6E)-8-(3-iodophenoxy)-3,7-dimethylocta-2,6-dien-1-yl trihydrogen diphosphate (apparent turnover number); 0.08 s-1 for (2E,6E)-8-[(3-ethylphenyl)amino]-3,7-dimethylocta-2,6-dien-1-yl trihydrogen diphosphate (apparent turnover number); 0.088 s-1 for (2E,6E)-8-[(2-methoxyphenyl)amino]-3,7-dimethylocta-2,6-dien-1-yl trihydrogen diphosphate (apparent turnover number); 0.095 s-1 for (2E,6E)-8-[(4-fluorophenyl)amino]-3,7-dimethylocta-2,6-dien-1-yl trihydrogen diphosphate (apparent turnover number); 0.1 s-1 for (2E,6E)-8-(3,5-difluorophenoxy)-3,7-dimethylocta-2,6-dien-1-yl trihydrogen diphosphate (apparent turnover number); 0.1 s-1 for (2E,6E)-8-[(3-fluorophenyl)amino]-3,7-dimethylocta-2,6-dien-1-yl diphosphate (apparent turnover number); 0.11 s-1 for (2E,6E)-8-(2-ethylphenoxy)-3,7-dimethylocta-2,6-dien-1-yl trihydrogen diphosphate (apparent turnover number); 0.11 s-1 for (2E,6E)-8-(2-iodophenoxy)-3,7-dimethylocta-2,6-dien-1-yl trihydrogen diphosphate (apparent turnover number); 0.11 s-1 for (2E,6E)-8-(3,4-difluorophenoxy)-3,7-dimethylocta-2,6-dien-1-yl trihydrogen diphosphate (apparent turnover number); 0.12 s-1 for (2E,6E)-3,7-dimethyl-8-(phenylamino)octa-2,6-dien-1-yl diphosphate (apparent turnover number, determined by RP-HPLC product analysis); 0.13 s-1 for (2E,6E)-3,7-dimethyl-8-[3-(trifluoromethyl)phenoxy]octa-2,6-dien-1-yl trihydrogen diphosphate (apparent turnover number); 0.13 s-1 for (2E,6E)-8-[(3-bromophenyl)amino]-3,7-dimethylocta-2,6-dien-1-yl trihydrogen diphosphate (apparent turnover number); 0.13 s-1 for (2E,6E)-8-[(3-cyanophenyl)amino]-3,7-dimethylocta-2,6-dien-1-yl trihydrogen diphosphate (apparent turnover number); 0.14 s-1 for (2E,6E)-farnesyl diphosphate (apparent turnover number); 0.15 s-1 for (2E,6E)-8-[(2-fluorophenyl)amino]-3,7-dimethylocta-2,6-dien-1-yl diphosphate (apparent turnover number); 0.16 s-1 for (2E,6E)-3,7-dimethyl-8-[4-(trifluoromethoxy)phenoxy]octa-2,6-dien-1-yl trihydrogen diphosphate (apparent turnover number); 0.166 s-1 for (2E,6E)-3,7-dimethyl-8-[(2-methylphenyl)amino]octa-2,6-dien-1-yl trihydrogen diphosphate (apparent turnover number); 0.17 s-1 for (2E,6E)-3,7-dimethyl-8-(phenylsulfanyl)octa-2,6-dien-1-yl trihydrogen diphosphate (apparent turnover number); 0.17 s-1 for (2E,6E)-8-(3-ethylphenoxy)-3,7-dimethylocta-2,6-dien-1-yl trihydrogen diphosphate (apparent turnover number); 0.17 s-1 for (2E,6E)-8-(benzyloxy)-3,7-dimethylocta-2,6-dien-1-yl trihydrogen diphosphate (apparent turnover number); 0.17 s-1 for (2E,6E)-8-[(2-ethylphenyl)amino]-3,7-dimethylocta-2,6-dien-1-yl trihydrogen diphosphate (apparent turnover number); 0.17 s-1 for (2E,6E)-8-[(4-iodophenyl)amino]-3,7-dimethylocta-2,6-dien-1-yl trihydrogen diphosphate (apparent turnover number); 0.19 s-1 for (2E,6E)-8-(2-fluorophenoxy)-3,7-dimethylocta-2,6-dien-1-yl trihydrogen diphosphate (apparent turnover number); 0.19 s-1 for (2E,6E)-8-(3,5-dichlorophenoxy)-3,7-dimethylocta-2,6-dien-1-yl trihydrogen diphosphate (apparent turnover number); 0.21 s-1 for (2E,6E)-3,7-dimethyl-8-[3-(1-methylethyl)phenoxy]octa-2,6-dien-1-yl trihydrogen diphosphate (apparent turnover number)
kcat: 0.23 s-1 for (2E,6E)-8-(2,3-difluorophenoxy)-3,7-dimethylocta-2,6-dien-1-yl trihydrogen diphosphate (apparent turnover number); 0.24 s-1 for (2E,6E)-8-(3,4-dichlorophenoxy)-3,7-dimethylocta-2,6-dien-1-yl trihydrogen diphosphate (apparent turnover number); 0.24 s-1 for (2E,6E)-8-[(3-iodophenyl)amino]-3,7-dimethylocta-2,6-dien-1-yl trihydrogen diphosphate (apparent turnover number); 0.27 s-1 for (2E,6E)-8-(4-iodophenoxy)-3,7-dimethylocta-2,6-dien-1-yl trihydrogen diphosphate (apparent turnover number); 0.27 s-1 for (2E,6E)-8-[(4-bromophenyl)amino]-3,7-dimethylocta-2,6-dien-1-yl trihydrogen diphosphate (apparent turnover number); 0.27 s-1 for (2E,6E)-3,7-dimethyl-8-[[4-(trifluoromethoxy)phenyl]amino]octa-2,6-dien-1-yl trihydrogen diphosphate (apparent turnover number); 0.28 s-1 for (2E,6E)-8-(4-ethylphenoxy)-3,7-dimethylocta-2,6-dien-1-yl trihydrogen diphosphate (apparent turnover number); 0.3 s-1 for (2E,6E)-3,7-dimethyl-8-phenoxyocta-2,6-dien-1-yl trihydrogen diphosphate (apparent turnover number); 0.3 s-1 for (2E,6E)-8-(2-bromophenoxy)-3,7-dimethylocta-2,6-dien-1-yl trihydrogen diphosphate (apparent turnover number); 0.3 s-1 for (2E,6E)-8-(4-benzylphenoxy)-3,7-dimethylocta-2,6-dien-1-yl trihydrogen diphosphate (apparent turnover number); 0.3 s-1 for (2E,6E)-3,7-dimethyl-8-[[2-(trifluoromethyl)phenyl]amino]octa-2,6-dien-1-yl trihydrogen diphosphate (apparent turnover number); 0.4 s-1 for (2E,6E)-3,7-dimethyl-9-phenylnona-2,6-dien-1-yl trihydrogen diphosphate (apparent turnover number); 0.4 s-1 for (2E,6E)-3,7-dimethyl-8-[[3-(trifluoromethoxy)phenyl]amino]octa-2,6-dien-1-yl trihydrogen diphosphate (apparent turnover number); 0.44 s-1 for (2E,6E)-3,7-dimethyl-8-[4-(1-methylethyl)phenoxy]octa-2,6-dien-1-yl trihydrogen diphosphate (apparent turnover number); 0.44 s-1 for (2E,6E)-8-[3-(hydroxymethyl)phenoxy]-3,7-dimethylocta-2,6-dien-1-yl trihydrogen diphosphate (apparent turnover number); 0.5 s-1 for (2E,6E)-8-(4-bromophenoxy)-3,7-dimethylocta-2,6-dien-1-yl trihydrogen diphosphate (apparent turnover number); 0.53 s-1 for (2E,6E)-8-[(3-methoxyphenyl)amino]-3,7-dimethylocta-2,6-dien-1-yl trihydrogen diphosphate (apparent turnover number); 0.55 s-1 for (2E,6E)-8-(4-nitrophenoxy)-3,7-dimethylocta-2,6-dien-1-yl trihydrogen diphosphate (apparent turnover number); 0.58 s-1 for (2E,6E)-8-(4-fluorophenoxy)-3,7-dimethylocta-2,6-dien-1-yl trihydrogen diphosphate (apparent turnover number); 0.6 s-1 for (2E,6E)-3,7-dimethyl-8-[(4-methylphenyl)amino]octa-2,6-dien-1-yl trihydrogen diphosphate (apparent turnover number); 0.7 s-1 for (2E,6E)-8-[(4-cyanophenyl)amino]-3,7-dimethylocta-2,6-dien-1-yl trihydrogen diphosphate (apparent turnover number); 1.15 s-1 for (2E,6E)-8-[4-(hydroxymethyl)phenoxy]-3,7-dimethylocta-2,6-dien-1-yl trihydrogen diphosphate (apparent turnover number); 1.4 s-1 for (2E,6E)-8-[(4-methoxyphenyl)amino]-3,7-dimethylocta-2,6-dien-1-yl trihydrogen diphosphate (apparent turnover number); 1.6 s-1 for (2E,6E)-3,7-dimethyl-8-[(4-nitrophenyl)amino]octa-2,6-dien-1-yl trihydrogen diphosphate (apparent turnover number); 1.67 s-1 for (2E,6E)-8-(2,6-difluorophenoxy)-3,7-dimethylocta-2,6-dien-1-yl trihydrogen diphosphate (apparent turnover number); 1.93 s-1 for (2E,6E)-8-(4-cyanophenoxy)-3,7-dimethylocta-2,6-dien-1-yl trihydrogen diphosphate (apparent turnover number); 3.1 s-1 for (2E,6E)-3,7-dimethyl-8-(2,3,5,6-tetrafluorophenoxy)-3,7-dimethylocta-2,6-dien-1-yl trihydrogen diphosphate (apparent turnover number)
kcat/KM: 9 mM-1 s-1 for (2E,6E)-3,7-dimethyl-8-[[2-(trifluoromethyl)phenyl]amino]octa-2,6-dien-1-yl trihydrogen diphosphate; 15 mM-1 s-1 for geranyl diphosphate; 20 mM-1 s-1 for (2E,6E)-3,7-dimethyl-8-[4-(1-methylethyl)phenoxy]octa-2,6-dien-1-yl trihydrogen diphosphate; 21 mM-1 s-1 for (2E,6E)-8-[(3-ethylphenyl)amino]-3,7-dimethylocta-2,6-dien-1-yl trihydrogen diphosphate; 24 mM-1 s-1 for (2E,6E)-8-[(2-ethylphenyl)amino]-3,7-dimethylocta-2,6-dien-1-yl trihydrogen diphosphate; 28 mM-1 s-1 for (2E,6E)-8-(isoxazol-3-ylamino)-3,7-dimethylocta-2,6-dien-1-yl trihydrogen diphosphate; 30 mM-1 s-1 for (2E,6E)-8-(4-bromophenoxy)-3,7-dimethylocta-2,6-dien-1-yl trihydrogen diphosphate; 40 mM-1 s-1 for (2E,6E)-8-(2-ethylphenoxy)-3,7-dimethylocta-2,6-dien-1-yl trihydrogen diphosphate; 42 mM-1 s-1 for (2E,6E)-3,7-dimethyl-8-[(2-methylphenyl)amino]octa-2,6-dien-1-yl trihydrogen diphosphate; 50 mM-1 s-1 for (2E,6E)-8-(2-iodophenoxy)-3,7-dimethylocta-2,6-dien-1-yl trihydrogen diphosphate; 50 mM-1 s-1 for (2E,6E)-8-[(4-methoxyphenyl)amino]-3,7-dimethylocta-2,6-dien-1-yl trihydrogen diphosphate; 60 mM-1 s-1 for (2E,6E)-3,7-dimethyl-8-(2,3,5,6-tetrafluorophenoxy)-3,7-dimethylocta-2,6-dien-1-yl trihydrogen diphosphate; 60 mM-1 s-1 for (2E,6E)-8-(4-cyanophenoxy)-3,7-dimethylocta-2,6-dien-1-yl trihydrogen diphosphate; 60 mM-1 s-1 for (2E,6E)-8-(4-ethylphenoxy)-3,7-dimethylocta-2,6-dien-1-yl trihydrogen diphosphate; 68 mM-1 s-1 for (2E,6E)-8-[(4-cyanophenyl)amino]-3,7-dimethylocta-2,6-dien-1-yl trihydrogen diphosphate; 80 mM-1 s-1 for (2E,6E)-3,7-dimethyl-8-(phenylsulfanyl)octa-2,6-dien-1-yl trihydrogen diphosphate; 80 mM-1 s-1 for (2E,6E)-8-(3-bromophenoxy)-3,7-dimethylocta-2,6-dien-1-yl trihydrogen diphosphate; 80 mM-1 s-1 for (2E,6E)-8-(3-ethylphenoxy)-3,7-dimethylocta-2,6-dien-1-yl trihydrogen diphosphate; 80 mM-1 s-1 for (2E,6E)-8-(4-nitrophenoxy)-3,7-dimethylocta-2,6-dien-1-yl trihydrogen diphosphate; 85 mM-1 s-1 for (2E,6E)-8-(3-fluorophenoxy)-3,7-dimethylocta-2,6-dien-1-yl trihydrogen diphosphate; 87 mM-1 s-1 for (2E,6E)-3,7-dimethyl-8-[[4-(trifluoromethoxy)phenyl]amino]octa-2,6-dien-1-yl trihydrogen diphosphate; 93 mM-1 s-1 for (2E,6E)-8-[(2-methoxyphenyl)amino]-3,7-dimethylocta-2,6-dien-1-yl trihydrogen diphosphate; 100 mM-1 s-1 for (2E,6E)-8-(2,6-difluorophenoxy)-3,7-dimethylocta-2,6-dien-1-yl trihydrogen diphosphate; 100 mM-1 s-1 for (2E,6E)-8-(2-bromophenoxy)-3,7-dimethylocta-2,6-dien-1-yl trihydrogen diphosphate; 100 mM-1 s-1 for (2E,6E)-8-(3-cyanophenoxy)-3,7-dimethylocta-2,6-dien-1-yl trihydrogen diphosphate; 100 mM-1 s-1 for (2E,6E)-8-[3-(hydroxymethyl)phenoxy]-3,7-dimethylocta-2,6-dien-1-yl trihydrogen diphosphate; 107 mM-1 s-1 for (2E,6E)-3,7-dimethyl-8-[(4-nitrophenyl)amino]octa-2,6-dien-1-yl trihydrogen diphosphate; 110 mM-1 s-1 for (2E,6E)-3,7-dimethyl-8-[3-(1-methylethyl)phenoxy]octa-2,6-dien-1-yl trihydrogen diphosphate; 110 mM-1 s-1 for (2E,6E)-3,7-dimethyl-8-[3-(trifluoromethoxy)phenoxy]octa-2,6-dien-1-yl trihydrogen diphosphate; 110 mM-1 s-1 for (2E,6E)-3,7-dimethyl-9-phenylnona-2,6-dien-1-yl trihydrogen diphosphate; 115 mM-1 s-1 for (2E,6E)-8-[(3-cyanophenyl)amino]-3,7-dimethylocta-2,6-dien-1-yl trihydrogen diphosphate; 120 mM-1 s-1 for (2E,6E)-3,7-dimethyl-8-[3-(trifluoromethyl)phenoxy]octa-2,6-dien-1-yl trihydrogen diphosphate; 120 mM-1 s-1 for (2E,6E)-3,7-dimethyl-8-[4-(trifluoromethoxy)phenoxy]octa-2,6-dien-1-yl trihydrogen diphosphate; 120 mM-1 s-1 for (2E,6E)-8-(3,4-dichlorophenoxy)-3,7-dimethylocta-2,6-dien-1-yl trihydrogen diphosphate; 120 mM-1 s-1 for (2E,6E)-8-(4-iodophenoxy)-3,7-dimethylocta-2,6-dien-1-yl trihydrogen diphosphate; 120 mM-1 s-1 for (2E,6E)-8-[(3-methoxyphenyl)amino]-3,7-dimethylocta-2,6-dien-1-yl trihydrogen diphosphate; 120 mM-1 s-1 for (2E,6E)-8-[(4-iodophenyl)amino]-3,7-dimethylocta-2,6-dien-1-yl trihydrogen diphosphate; 130 mM-1 s-1 for (2E,6E)-8-(4-benzylphenoxy)-3,7-dimethylocta-2,6-dien-1-yl trihydrogen diphosphate; 130 mM-1 s-1 for (2E,6E)-8-(4-fluorophenoxy)-3,7-dimethylocta-2,6-dien-1-yl trihydrogen diphosphate
kcat/KM: 130 mM-1 s-1 for (2E,6E)-8-[(3-bromophenyl)amino]-3,7-dimethylocta-2,6-dien-1-yl trihydrogen diphosphate; 140 mM-1 s-1 for (2E,6E)-8-[4-(hydroxymethyl)phenoxy]-3,7-dimethylocta-2,6-dien-1-yl trihydrogen diphosphate; 150 mM-1 s-1 for (2E,6E)-8-(2-fluorophenoxy)-3,7-dimethylocta-2,6-dien-1-yl trihydrogen diphosphate; 150 mM-1 s-1 for (2E,6E)-8-(3,5-dichlorophenoxy)-3,7-dimethylocta-2,6-dien-1-yl trihydrogen diphosphate; 150 mM-1 s-1 for (2E,6E)-3,7-dimethyl-8-phenoxyocta-2,6-dien-1-yl trihydrogen diphosphate (determined by continuous fluorescence assay); 160 mM-1 s-1 for (2E,6E)-3,7-dimethyl-8-[(4-methylphenyl)amino]octa-2,6-dien-1-yl trihydrogen diphosphate; 160 mM-1 s-1 for (2E,6E)-8-(3,4-difluorophenoxy)-3,7-dimethylocta-2,6-dien-1-yl trihydrogen diphosphate; 160 mM-1 s-1 for (2E,6E)-8-[(2-fluorophenyl)amino]-3,7-dimethylocta-2,6-dien-1-yl diphosphate; 160 mM-1 s-1 for (2E,6E)-8-[(4-bromophenyl)amino]-3,7-dimethylocta-2,6-dien-1-yl trihydrogen diphosphate; 160 mM-1 s-1 for (2E,6E)-3,7-dimethyl-8-phenoxyocta-2,6-dien-1-yl trihydrogen diphosphate (determined by RP-HPLC product analysis); 170 mM-1 s-1 for (2E,6E)-8-(3-iodophenoxy)-3,7-dimethylocta-2,6-dien-1-yl trihydrogen diphosphate; 170 mM-1 s-1 for (2E,6E)-8-(benzyloxy)-3,7-dimethylocta-2,6-dien-1-yl trihydrogen diphosphate; 180 mM-1 s-1 for (2E,6E)-farnesyl diphosphate; 180 mM-1 s-1 for (2E,6E)-8-(3,5-difluorophenoxy)-3,7-dimethylocta-2,6-dien-1-yl trihydrogen diphosphate; 190 mM-1 s-1 for (2E,6E)-8-(2,3-difluorophenoxy)-3,7-dimethylocta-2,6-dien-1-yl trihydrogen diphosphate; 190 mM-1 s-1 for (2E,6E)-3,7-dimethyl-8-[[3-(trifluoromethoxy)phenyl]amino]octa-2,6-dien-1-yl trihydrogen diphosphate; 200 mM-1 s-1 for (2E,6E)-3,7-dimethyl-8-(phenylamino)octa-2,6-dien-1-yl diphosphate (measured by continuous fluorescence assay); 240 mM-1 s-1 for (2E,6E)-3,7-dimethyl-8-(phenylamino)octa-2,6-dien-1-yl diphosphate (determined by RP-HPLC product analysis); 260 mM-1 s-1 for (2E,6E)-8-[(3-fluorophenyl)amino]-3,7-dimethylocta-2,6-dien-1-yl diphosphate; 260 mM-1 s-1 for (2E,6E)-8-[(3-iodophenyl)amino]-3,7-dimethylocta-2,6-dien-1-yl trihydrogen diphosphate; 350 mM-1 s-1 for (2E,6E)-8-[(4-fluorophenyl)amino]-3,7-dimethylocta-2,6-dien-1-yl trihydrogen diphosphate; 380 mM-1 s-1 for (2E,6E)-3,7-dimethyl-8-[(3-methylphenyl)amino]octa-2,6-dien-1-yl trihydrogen diphosphate
Names used: FTase; protein farnesyl transferase